Relations of Homo sapiens VCP in PhosphoSitePlus, through Pathway Commons

VCP has its phosphorylation controlled by AKT1 [PMID 16027165, 16551632, 19335618, 19369195, 20097925, 23312004 and 4 more]; ATM [PMID 17478428, 19335618, 23749302]; ATR [PMID 16140914, 17525332, 18077418, 21983960, 32521270, 34680224]; CDK4 [PMID 18691976, 19335618, 20068231, 20097925, 23186163, 23312004 and 4 more]; PLK1 [PMID 35430615]; PRKDC [PMID 16140914, 17525332, 18077418, 21983960, 32521270, 34680224].